# Haloperidol decanoate (JAN/USP)
KEGG drug D01898
Also called: Halomonth (TN)

Properties:
* Formula: C31H41ClFNO3
* Exact mass: 529.2759
* Mol weight: 530.11

Efficacy:
* Antipsychotic, Neuroleptic, Dopamine D2 receptor antagonist

Diseases:
* Schizophrenia

Targets:
* DRD2

Pathways of the targets:
* Neuroactive ligand-receptor interaction (hsa04080)
* Dopaminergic synapse (hsa04728)

Metabolism:
* Enzyme: CYP2D6, CYP3A4

Class:
* Neuropsychiatric agent
* DG01478  Dopamine antagonist
* DG01474  Dopamine D2-receptor antagonist
* DG03200  Antipsychotic agent
* DG01940  Butyrophenone derivative
* Metabolizing enzyme substrate
* DG01644  CYP2D6 substrate
* DG01633  CYP3A/CYP3A4 substrate
* DG02913  CYP3A4 substrate

Classification:
* Anatomical Therapeutic Chemical (ATC) classification > N NERVOUS SYSTEM > N05 PSYCHOLEPTICS > N05A ANTIPSYCHOTICS > N05AD Butyrophenone derivatives > N05AD01 Haloperidol
* USP drug classification > Antipsychotics > 1st Generation/Typical > Haloperidol
* Therapeutic category of drugs in Japan > 1  Agents affecting nervous system and sensory organs > 11  Agents affecting central nervous system > 117  Psychotropics > 1179  Others
* Drug groups > Neuropsychiatric agent > DG01478  Dopamine antagonist > DG01474  Dopamine D2-receptor antagonist > DG00885  Haloperidol
* Drug groups > Neuropsychiatric agent > DG03200  Antipsychotic agent > DG01940  Butyrophenone derivative > DG00885  Haloperidol
* Drug groups > Metabolizing enzyme substrate > DG01644  CYP2D6 substrate > DG00885  Haloperidol
* Drug groups > Metabolizing enzyme substrate > DG01633  CYP3A/CYP3A4 substrate > DG02913  CYP3A4 substrate > DG00885  Haloperidol
* Target-based classification of drugs > G Protein-coupled receptors > Rhodopsin family > Dopamine > DRD2
* Drug metabolizing enzymes and transporters [br08309.html] > Drug metabolizing enzymes
* Prodrugs [br08324.html]

Comment:
* Butyrophenone derivative
* Active form of prodrug: Haloperidol
* Therapeutic category: 1179
* ATC code: N05AD01
* Chemical structure group: DG00885
* Product (DG00885): D00136<JP/US> D01898<JP/US> D08035<US>

Cross-references:
* CAS: 74050-97-8
* PubChem: 7848960
* ChEBI: 31664
* LigandBox: D01898
* J-GLOBAL: J12.121E
